# (Glc)1 (Neu5Ac)1 (S)1 (Cer)1
KEGG glycan G06559

[Properties]
- Mass: 533.5 (Cer)
- Composition: (Glc)1 (Neu5Ac)1 (S)1 (Cer)1

[Cross-references]
- CCSD
- GlyTouCan: G70595JG
- JCGGDB: JCGG-STR024961
